Complex: TGA2 complex
Organism: Arabidopsis thaliana
Complex Portal accession: CPX-3601

Transcriptional repressor complex binding to the cognate DNA sequence TGACG of the promoter region of the PR-1 gene and represses its expression both in the absence and in the presence of salicylic acid (SA).

Properties: TGA2 binds DNA as a dimer, tetramer, or oligomer. After stimulation with SA, TGA2 is incorporated into a transactivating complex (CPX-3572) with NPR1 (P93002). The NPR1 BTB/POZ domain interacts with and negates the molecular function of the N-terminal TGA2 repression domain by excluding TGA2 oligomers from cognate DNA.

Gene Ontology: systemic acquired resistance, salicylic acid mediated signaling pathway (GO:0009862); negative regulation of transcription, DNA-templated (GO:0045892); sequence-specific DNA binding (GO:0043565); nucleus (GO:0005634); RNA polymerase II transcription repressor complex (GO:0090571)

Components:
1. TGA2 (Transcription factor TGA2, UniProt P43273)

Evidence: biological system reconstruction evidence based on inference from background scientific knowledge used in manual assertion (ECO:0005547)